Tnks2: innate immunity interactions
Curated in InnateDB. Organism: Mus musculus.

Phosphorylation of Tnks2 by Mapk1 (phosphorylation reaction; Mapk1 as enzyme, Tnks2 as enzyme target). protein kinase assay, adipocyte, PMID 10988299